Diethylstilbestrol
Oryzias latipes, Comparative Toxicogenomics Database, MeSH D004054

Diethylstilbestrol results in increased activity of protein:
- ESR1 (PMID 22000336)

Diethylstilbestrol results in increased expression of mRNA:
- OL-VIT1 (PMID 16323805)
